Organism: Homo sapiens

Regulation collected from pathway and interaction resources:
1. Binding partners, no direction known: ATXN1 [HPRD, SPIKE; PMID 16713569, 17145710]

Intercellular roles and location: intracellular

Target: ZC3H7B
Identifier: Q9UGR2
Protein name: Zinc finger CCCH domain-containing protein 7B